Organism: Homo sapiens

Steps (the source gives no order):

1. Defective PNP does not convert (deoxy)inosine to hypoxanthine and (deoxy)ribose
Failed reaction: it does not take place, and no products form. Normal inputs: Ino, dI + Pi
Compartment: cytosol
Defective catalyst: PNP trimer mutants, lacking its normal purine-nucleoside phosphorylase activity (EC 2.4.2.1)
Normally in humans, PNP (purine nucleotide phosphorylase) catalyzes the reaction of (deoxy)inosine with phosphate to yield hypoxanthine and (deoxy)ribose. In the absence of PNP activity, however, inosine and deoxyinosine accumulate. Here, we have annotated the failure of this reaction due to three missense mutant alleles of PNP, identified in patients with severe immunodeficiency and shown to encode catalytically inactive forms of PNP protein (Aust et al. 1992; Williams et al. 1987).
Where:
  Ino, dI = any of Ino, dI
  Ino = inosine
  dI = 2'-deoxyinosine
  PNP trimer mutants = any of PNP D128G trimer, PNP E89K trimer, PNP R234P trimer
  PNP D128G trimer = complex of 3 PNP D128G
  PNP E89K trimer = complex of 3 PNP E89K
  PNP R234P trimer = complex of 3 PNP R234P
PMID: 1384322, 3029074

2. Defective PNP does not convert (deoxy)guanosine to guanine and (deoxy)ribose
Failed reaction: it does not take place, and no products form. Normal inputs: Pi + G, dG
Compartment: cytosol
Defective catalyst: PNP trimer mutants, lacking its normal purine-nucleoside phosphorylase activity (EC 2.4.2.1)
Normally in humans, PNP (purine nucleotide phosphorylase) catalyzes the reaction of (deoxy)guanosine with phosphate to yield guanine and (deoxy)ribose. In the absence of PNP activity, however, guanosine and deoxyguanosine accumulate and the formation of deoxy-GTP from the latter is thought to disrupt DNA replication especially in lymphoid cells, leading to severe immunodeficiency. Here, we have annotated the failure of this reaction due to three missense mutant alleles of PNP, identified in patients with severe immunodeficiency and shown to encode catalytically inactive forms of PNP protein (Aust et al. 1992; Williams et al. 1987).
Where:
  G, dG = any of Gua-Rib, dG
  Gua-Rib = guanosine
  dG = 2'-deoxyguanosine
PMID: 1384322, 3029074

Members (1): PNP

Pathway: Defective PNP disrupts phosphorolysis of (deoxy)guanosine and (deoxy)inosine
Reactome R-HSA-9735763

Parent pathway: Nucleotide catabolism defects

Normally in humans, PNP (purine nucleotide phosphorylase) catalyzes the conversion of (deoxy)guanosine and (deoxy)inosine to guanine and hypoxanthine, respectively. In the absence of PNP activity, however, these purine nucleosides accumulate, disrupting lymphoid cell function and leading to severe immunodeficiency (Aust et al. 1992; Williams et al. 1987).
PMID: 1384322, 3029074